Organism: Escherichia coli K-12 MG1655
General function: transport
Specific function: Plays a role in the transport of magnesium and cobalt ions.

Gene Ontology:
Function: flavin adenine dinucleotide binding; oxidoreductase activity, acting on CH-OH group of donors; transport

Protein: Magnesium and cobalt efflux protein CorC (corC, b0658, UniProt P0AE78)